# GntR family transcriptional regulator, hexuronate regulon transcriptional repressor
KEGG ortholog K19775
Symbol: exuR

## Functional classification
* KEGG Orthology (KO) > Brite Hierarchies > Protein families: genetic information processing > Transcription factors
* Transcription factors > Prokaryotic type > Helix-turn-helix > GntR family

## Genes in model organisms
* Escherichia coli K-12 MG1655: exuR

## Cross-references
* COG: COG2186

## References
* Rodionov DA et al. Transcriptional regulation of transport and utilization systems for hexuronides, hexuronates and hexonates in gamma purple bacteria. Mol Microbiol 38:673-83 (2000) PMID:11115104
